A KEGG ortholog group

[Functional classification]
KEGG Orthology (KO) > Not Included in Pathway or Brite > Poorly characterized > General function prediction only

The ortholog described above: protein PhnA
KEGG ortholog K06193
Symbol: phnA

[Genes in model organisms]
Escherichia coli K-12 MG1655: yjdM
Pseudomonas aeruginosa PAO1: PA0128

[Cross-references]
COG: COG2824
